Cobyrinate c-monamide + L-Glutamine + ATP + H2O <=> Cob(II)yrinate a,c diamide + L-Glutamate + ADP + Orthophosphate
KEGG reaction R09599

Equation:
Cobyrinate c-monamide + L-Glutamine + ATP + H2O <=> Cob(II)yrinate a,c diamide + L-Glutamate + ADP + Orthophosphate

Compounds:
H2O (C00001, H2O)
ATP (C00002, C10H16N5O13P3)
ADP (C00008, C10H15N5O10P2)
Orthophosphate (C00009, H3PO4)
L-Glutamate (C00025, C5H9NO4)
L-Glutamine (C00064, C5H10N2O3)
Cob(II)yrinate a,c diamide (C06504, C45H61CoN6O12)
Cobyrinate c-monamide (C19724, C45H60CoN5O13)

Substrate-product pairs:
ATP / ADP (RC00002)
L-Glutamate / L-Glutamine (RC00010)
Cob(II)yrinate a,c diamide / Cobyrinate c-monamide (RC00010)

Enzymes:
cobyrinate a,c-diamide synthase (EC 6.3.5.11)

Comment:
the second step of two-step reaction (see R05815, R09598+R09599)

Cross-references:
RHEA: 34554
